Organism: Saccharomyces cerevisiae S288C
Source: Saccharomyces Genome Database

Activated targets (7):
- RTN2 (YDL204W), Rtn2p: Northern assay, cellular response to salt stress
- PHM8 (YER037W), bifunctional nucleotidase/lysophosphatidic acid phosphatase: Northern assay, cellular response to salt stress
- YHR022C, uncharacterized protein: Northern assay, cellular response to salt stress
- SPS100 (YHR139C), Sps100p: Northern assay, cellular response to salt stress
- YHR140W, uncharacterized protein: Northern assay, cellular response to salt stress
- SIP18 (YMR175W), Sip18p: Northern assay, cellular response to salt stress; chromatin immunoprecipitation-qPCR, cellular response to salt stress
- GRE1 (YPL223C), Gre1p: Northern assay, cellular response to salt stress; chromatin immunoprecipitation-qPCR, cellular response to salt stress

Repressed targets (9):
- FIG1 (YBR040W), Fig1p: Northern assay
- ATO3 (YDR384C), putative ammonium permease ATO3: Northern assay, cellular response to salt stress
- AGA2 (YGL032C), Aga2p: Northern assay
- ZRT1 (YGL255W), high-affinity Zn(2+) transporter ZRT1: Northern assay, cellular response to salt stress
- PDR11 (YIL013C), ATP-binding cassette multidrug transporter PDR11
- YJL218W, acetyltransferase: Northern assay, cellular response to salt stress
- PHD1 (YKL043W), Phd1p: Northern assay, cellular response to salt stress
- AGA1 (YNR044W), Aga1p: Northern assay, cellular response to pheromone; chromatin immunoprecipitation-qPCR, cellular response to salt stress; Northern assay; chromatin immunoprecipitation-qPCR
- AUS1 (YOR011W), ATP-binding cassette sterol transporter AUS1

Targets with no stated sign (1):
- AQY1 (YPR192W), Aqy1p: chromatin immunoprecipitation-qPCR, cellular response to salt stress

Regulator: MOT3
Regulator gene: YMR070W, Mot3p
